1-(15Z-tetracosenoyl)-2-(9Z,12Z-octadecadienoyl)-sn-glycero-3-phosphoethanolamine (cpd25231) in ModelSEED biochemistry

formula C47H88NO8P, charge 0, mass 825.0; SMILES CCCCC/C=C\C/C=C\CCCCCCCC(=O)O[C@H](COC(=O)CCCCCCCCCCCCC/C=C\CCCCCCCC)COP(=O)([O-])OCC[NH3+]; InChIKey BCNDGUIVFJJLQK-PTCCBAGUSA-N

Synonyms: 1-24:1-2-18:2-phosphatidylethanolamine; 24:1-18:2-PE; phosphatidylethanolamine (1-24:1-2-18:2)

MetaCyc CPD-8394

Formed in:
- H2O [inside] + ATP [inside] + 1-(15Z-tetracosenoyl)-2-(9Z,12Z-octadecadienoyl)-sn-glycero-3-phosphoethanolamine [inside] => ADP [inside] + Phosphate [inside] + H+ [inside] + 1-(15Z-tetracosenoyl)-2-(9Z,12Z-octadecadienoyl)-sn-glycero-3-phosphoethanolamine [outside] (rxn18322, EC 3.6.3.1)
- H+ + 1-(15Z-tetracosenoyl)-2-(9Z,12Z-octadecadienoyl)-sn-glycero-3-phosphoserine => CO2 + 1-(15Z-tetracosenoyl)-2-(9Z,12Z-octadecadienoyl)-sn-glycero-3-phosphoethanolamine (rxn36979, EC 4.1.1.65)
Consumed in:
- L-Serine + 1-(15Z-tetracosenoyl)-2-(9Z,12Z-octadecadienoyl)-sn-glycero-3-phosphoethanolamine <=> Aminoethanol + 1-(15Z-tetracosenoyl)-2-(9Z,12Z-octadecadienoyl)-sn-glycero-3-phosphoserine (rxn23697, EC 2.7.8.29)